EC 5.1.99.7, dihydroneopterin triphosphate 2'-epimerase (SABIO-RK enzyme)
Class: Isomerases > Racemases and epimerases > Acting on other compounds

Reactions measured:
- 7,8-Dihydroneopterin 3'-triphosphate <-> 7,8-Dihydromonapterin 3'-triphosphate
- 7,8-Dihydroneopterin <-> 7,8-Dihydromonapterin